# Glycogen phosphorylases
Organism: Homo sapiens
Source: HGNC, mainclass

Members (3):
1. PYGB, PYGL, PYGM